Modulation of host immune response by ZIKV NS5
The Potential Role of the ZIKV NS5 Nuclear Spherical-Shell Structures in Cell Type-Specific Host Immune Modulation during ZIKV Infection. Min Jie Alvin Tan, et al. Cells. 2019 Dec;8(12):1519. PMC6953166, Figure 2

Modulation of host immune response by ZIKV NS5. Virus infection leads to the activation of host signaling cascades in response to the recognition of virus components such as RNA and protein. The type I IFN signaling pathway is one of the many pathways that mediate the host antiviral response. Type I IFN induces the phosphorylation of STAT2 and activation of interferon-stimulated response element (ISRE)-regulated genes, and this signaling cascade is targeted by ZIKV NS5 through the degradation of STAT2. Type II IFN and other pro-inflammatory molecules induces the pro-inflammatory responses through STAT1 phosphorylation and activation of interferon-gamma activated site (GAS)-regulated and other pro-inflammatory genes. ZIKV NS5 can activate the transcription of pro-inflammatory genes in a cell type-specific manner, but the mechanism is not known.

Automatic matches of the figure's words to Homo sapiens gene names (unchecked): IFNA1, STAT1, GAST, STAT2
